Possible Homo sapiens genes, matched automatically to the figure's text: CYCS, FAS, ATM, MRE11, ATR, CCNB1, CCNB2, CD2, RB1, AR

Caption: . DNA DAMAGE: YM-155 affected pathway elements at 20 h (14.6 ng/mL) in MDA-MB-231 cells. Down-regulated transcripts are denoted by solid red, up-regulated transcripts by solid green, and ///// no statistical differences.
Paper: Effects of Sepantronium Bromide (YM-155) on the Whole Transcriptome of MDA-MB-231 Cells: Highlight on Impaired ATR/ATM Fanconi Anemia DNA Damage Response. ELIZABETH A MAZZIO, et al. Cancer Genomics Proteomics. 2018 Jul-Aug;15(4):249-2264. PMC6070710, F9
Pathway figure: Sepantronium Bromide (YM-155) on the Whole Transcriptome of MDA-MB-231 Cells: Highlight on Impaired ATR/ATM Fanconi Anemia DNA Damage Response
